Reaction: 3 Oxophenylhexanoyl CoA (MNXM1091906) + CoA (MNXM727276) = 4 Phenyl butyryl CoA Phe C4CoA (MNXM1093699) + acetyl-CoA (MNXM1104266)
Not balanced or not checked.

The same reaction in each source database:
- BiGG: Acetyl-CoA + 4 Phenyl butyryl CoA Phe C4CoA = Coenzyme A + 3 Oxophenylhexanoyl CoA

Names: Acetyl CoA C acyltransferase 3 oxophenylhexanoyl CoA

Source identifiers: BiGG KAT16
MetaNetX MNXR159039
